One subsystem of iY75_1357, a genome-scale metabolic model of Escherichia coli str. K-12 substr. W3110: 1 reaction and 1 gene.

- H+ [cytosol] + Indole [cytosol] → H+ [periplasm] + Indole [periplasm]. Indole transport via proton symport, irreversible (periplasm), encoded by Y7U_RS02380.

Subsystem: Transport; Inner Membrane